Candidate Homo sapiens genes, from OCR of the figure and alias matching: MSC, TNF, IRS1

Caption: Amelioration of insulin resistance in T2DM by induction of IRS-1 signaling pathway with the help of MSC
Paper: Therapeutic potential of mesenchymal stem cells in treating both types of diabetes mellitus and associated diseases. Vidul Goenka, et al. J Diabetes Metab Disord. 2020 Dec;19(2):1979-1993. PMC7843693, F4
Pathway figure: Therapeutic potential of mesenchymal stem cells in treating both types of diabetes mellitus and associated diseases
